Organism: Bacillus subtilis 168
Source: SubtiWiki

Genes in order:
1. yqfU (BSU_25110): unknown
2. zur (BSU_25100): transcriptional repressor (Fur family)

Operon: yqfU to zur operon
